A lipid-related gene of Caenorhabditis elegans (LIPID MAPS Proteome Database).

EC Number: 2.3.3.8
Catalytic Activity: ADP + phosphate + acetyl-CoA + oxaloacetate = ATP + citrate + CoA.
Function: ATP-citrate synthase is the primary enzyme responsible for the synthesis of cytosolic acetyl-CoA in many tissues. {ECO:0000250}.
Similarity: In the C-terminal section; belongs to the succinate/malate CoA ligase alpha subunit family. {ECO:0000305}.
Similarity: In the N-terminal section; belongs to the succinate/malate CoA ligase beta subunit family. {ECO:0000305}.
Subcellular Location: Cytoplasm {ECO:0000250}.
Subunit: Homotetramer. {ECO:0000250}.
KEGG pathways: Citrate cycle (TCA cycle); Metabolic pathways
Reactome pathways: ChREBP activates metabolic gene expression
GO function: ATP binding (IEA); ATP citrate synthase activity (IEA); cofactor binding (IEA); metal ion binding (IEA); succinate-CoA ligase (ADP-forming) activity (IEA)
GO process: cellular carbohydrate metabolic process (IEA); lipid metabolic process (IEA)
GO component: cytoplasm (IEA)
Domains: ATP-citrate lyase/succinyl-CoA ligase; ATP-citrate lyase/succinyl-CoA ligase, active site; ATP-citrate synthase; ATP-grasp fold, subdomain 2; ATP-grasp fold, succinyl-CoA synthetase-type; Citrate synthase-like; Citrate synthase-like, core; Citrate synthase-like, large alpha subdomain; Citrate synthase-like, small alpha subdomain; CoA-binding; NAD(P)-binding domain; Succinyl-CoA ligase, alpha subunit; Succinyl-CoA synthetase, beta subunit, conserved site; Succinyl-CoA synthetase-like

The entry described above is D1005.1, Protein D1005.1 (Caenorhabditis elegans).